# Solute carrier family 2, facilitated glucose transporter member 5 (gene SLC2A5, UniProt P58353, BMDBP02075)

Organism: Bos taurus
Type: enzyme
General function: Carbohydrate transport and metabolism
Specific function: Functions as a fructose transporter that has only low activity with other monosaccharides. Can mediate the uptake of deoxyglucose, but with low efficiency. Essential for fructose uptake in the small intestine. Plays a role in the regulation of salt uptake and blood pressure in response to dietary fructose. Required for the development of high blood pressure in response to high dietary fructose intake.

## Associated metabolites
D-Glucose; Sucrose; D-Fructose